IL-1B signaling pathway in hUCMSCs migration
Interleukin-1β-induced matrix metalloproteinase-3 via ERK1/2 pathway to promote mesenchymal stem cell migration. Chun-Hao Chang, et al. PLoS One. 2021;16(5):e0252163. PMC8139494, F7

A schematic diagram depicts the proposed role of IL-1β signaling pathway in hUCMSCs migration. The process of cell migration is initiated by IL-1β through ERK1/2 induced expression of MMP-3 in hUCMSCs.
